mTOR Signaling Components in Tumor Mechanobiology
mTOR Signaling Components in Tumor Mechanobiology. Antonios N. Gargalionis, et al. Int J Mol Sci. 2022 Feb;23(3):1825. PMC8837098, F2

mTOR signaling components involved in mechanotransduction of cancer cells. mTOR pathway integrates signals from alterations of extracellular mechanical cues (e.g., mechanical stress, ECM stiffness). mTOR, along with its upstream regulators (PI3K, PTEN, Akt) and downstream substrates (S6K1, 4E-BP1), communicates with mechanotransduction pathways and tools, such as mechanosensitive ion channels, membrane receptors and ligands, integrins, proteins of focal adhesions (e.g., FAK and Src), components of the cytoskeleton, and mechano-induced transcription factors (YAP and TAZ). This interplay regulates autophagy and promotes EMT, angiogenesis, cell growth, cell survival, and drug resistance. EMT, epithelial-to-mesenchymal transition; FAK, focal adhesion kinase; mTORC1, mechanistic target of rapamycin complex 1; mTORC2, mechanistic target of rapamycin complex 2; PI3K, phosphoinositide 3-kinase; PTEN, phosphatase and tensin homolog; S6K1, ribosomal protein S6 kinase beta-1; 4E-BP1, eukaryotic initiation factor 4E-binding protein 1; YAP, Yes-associated protein.
